Hydrogenase-4 component J (hyfJ, b2490, UniProt P77453)

Organism: Escherichia coli K-12 MG1655
EC: 1.-.-.-
General function: Involved in oxidoreductase activity
Specific function: Specific function unknown

Metabolites:
Carbon dioxide; Formic acid; Hydrogen (gas); Hydrogen ion

References:
PMID 9278503, PMID 16738553, PMID 9205837